mifobate
Rattus norvegicus, Comparative Toxicogenomics Database, MeSH C051602

Interactions in context:
- mifobate inhibits the reaction [baicalin inhibits the reaction [Lipopolysaccharides results in increased expression of NOS2 mRNA]] (PMID 24312512)
